Reaction class: C1b-C1c:*-O1a:C1a+C1c-C1a+C1c
KEGG reaction class RC03258 (atom-type changes at the reaction centre, the different atoms and the matched atoms)

Substrate-product pairs
  L-Isoleucine / (4S)-4-Hydroxy-L-isoleucine

Reactions
  L-Isoleucine + 2-Oxoglutarate + Oxygen <=> (4S)-4-Hydroxy-L-isoleucine + Succinate + CO2 (R10723)
